# HOXC10 (homeobox C10)

Organism: Homo sapiens
Source: CollecTRI
Content: signed transcription factor to target gene interactions collected from curated and text-mined resources

Activated targets (1):
- LAMB2 (laminin subunit beta 2): GOA, SIGNOR; PMID 10835276

Repressed targets (1):
- HOXB8 (homeobox B8): TRRUST; PMID 18534812
